PRLHR
Organism: Homo sapiens
Identifier: P49683
Protein name: Prolactin-releasing peptide receptor

Regulation collected from pathway and interaction resources:
1. PRLH (Prolactin-releasing peptide) activates PRLHR [CellChatDB, CellPhoneDB, CellTalkDB, Fantom5, Guide2Pharma, HINT, HPMR, HPRD, KEGG, Ramilowski2015, STRING, Wang, connectomeDB2020, iTALK, scConnect; PMID 11030716, 10475064, 12606605, 9607765]
2. NPY (Pro-neuropeptide Y) inhibits PRLHR [CellPhoneDB, CellTalkDB, Fantom5, Guide2Pharma, Ramilowski2015, connectomeDB2020, iTALK, scConnect; PMID 15885496]
3. Signalling regulators without a cited paper, each activates PRLHR: HHEX [KEGG]; PTHLH [CellPhoneDB, Fantom5, Guide2Pharma, Ramilowski2015, iTALK, scConnect]
4. REST (RE1-silencing transcription factor) represses transcription of PRLHR [ENCODE-proximal, ExTRI, GEREDB, NTNU.Curated; PMID 12417311, 23284171]
5. FOXP3 (Forkhead box protein P3) regulates transcription of PRLHR [HTRIdb; PMID 20554955]
6. MYCN (N-myc proto-oncogene protein) induces transcription of PRLHR [HTRI, HTRIdb, DoRothEA confidence D; PMID 16093321]
7. Binding partners, no direction known: GRIP1 [DOMINO, SPIKE; PMID 11641419]; PICK1 [HPRD, SPIKE; PMID 11641419]; PRLHR [HINT, HPRD; PMID 10475064, 11641419]

Intercellular roles and location: cell surface, extracellular, plasma membrane, plasma membrane transmembrane, receptor, transmembrane